L-galactonate:NAD+ 5-oxidoreductase
KEGG reaction R12146

[Equation]
L-Galactonate + NAD+ <=> D-Tagaturonate + NADH + H+

[Compounds]
- NAD+ (C00003, C21H28N7O14P2)
- NADH (C00004, C21H29N7O14P2)
- H+ (C00080, H)
- D-Tagaturonate (C00558, C6H10O7)
- L-Galactonate (C15930, C6H12O7)

[Substrate-product pairs]
- D-Tagaturonate / L-Galactonate (RC00085)

[Pathways]
- Ascorbate and aldarate metabolism (map00053)
- Metabolic pathways (map01100)

[Enzymes]
- L-galactonate 5-dehydrogenase (EC 1.1.1.414)

[Orthologs]
- L-galactonate 5-dehydrogenase (lgaC, K23005)
- L-galactonate 5-dehydrogenase (lgoD, K23007): E. coli lgoD
